Reaction class: C2x-C8y:*-N2y:C2x+C2y-C8x+C8y; C5x-C8y:*-*:C2x+C5x+O5x-C8x+C8y+O1a; C5x-C8y:*-*:C2x+C5x+O5x-C8x+C8y+O1a; N2b-N2y:*-C8y:C1c+C2b-C1y+C2b
KEGG reaction class RC02354 (atom-type changes at the reaction centre, the different atoms and the matched atoms)

Substrate-product pairs
- Betanidin / Dopaxanthin quinone

Reactions
- Dopaxanthin quinone <=> Betanidin (R08829)

Pathways
- Betalain biosynthesis (rn00965)
- Biosynthesis of secondary metabolites (rn01110)
